CACNA1A (Homo sapiens): relations recorded in Comparative Toxicogenomics Database
This database curates links between chemicals and genes. Its gene-to-gene pairs are inferred by rule, often only because both genes are linked to the same chemical, so the cited papers may not show a direct effect.

CACNA1A has its expression controlled by NOG [PMID 27188386].
CACNA1A has its state changed by AQP7 [PMID 11972053, 32406909]; AQP9 [PMID 11972053, 19341753, 32406909]; AS3MT [PMID 28537708, 32406909]; CTSL [PMID 23968587, 32406909]; CXCL8 [PMID 25435355, 28238931]; GSTO1 [PMID 16930657, 32406909]; HSPA1A [PMID 25435355, 31730894]; PNP [PMID 12928150, 19248796, 32406909]; SLCO1B1 [PMID 16479312, 32406909].
CACNA1A is affected by 2-palmitoylglycerol [PMID 37199045]; CGP 52608 [PMID 28238834]; Copper [PMID 20971185]; Nor-9-carboxy-delta9-THC [PMID 30521419]; aflatoxin B1 [PMID 30157460]; all-trans-retinoic acid [PMID 16604517, 21934132]; arsenite(3-) [PMID 32406909]; benzo[a]pyrene [PMID 25435355, 27901495, 30157460]; bisphenol A [PMID 25047013]; carbamazepine [PMID 25979313]; coumarin [PMID 35688186]; cypermethrin [PMID 36063984]; dorsomorphin [PMID 27188386]; entinostat [PMID 27188386]; methotrexate [PMID 24449571]; pesticide [PMID 28396702]; phenylmercury acetate [PMID 27188386]; rotenone [PMID 33512557]; succimer [PMID 26378955]; temozolomide [PMID 31758290]; testosterone [PMID 33359661]; thapsigargin [PMID 19442820]; trichostatin A [PMID 24935251]; triclosan [PMID 30510588]; valproic acid [PMID 23179753, 24935251, 25979313, 27188386].
CACNA1A is affected by vorinostat [PMID 27188386].
CACNA1A is in a complex with G3BP1; RORA.